Regulon: FMN regulon
Species: Vibrio harveyi ATCC BAA-1116
Database: RegPrecise 3
Biological process: Riboflavin biosynthesis
Effector: Flavin mononucleotide
Regulator family: RF00050
Regulog: FMN - Vibrionales
Regulator type: RNA regulatory element
Size: 1 genes in 1 operons
Method: comparative genomics reconstruction; positions are relative to the first gene's start codon

Regulated operons:
- ribB. Element: TCAATGTTCTCAGGG... at -315 (score 124.3). Genes: ribB (VIBHAR_05311): 3,4-dihydroxy-2-butanone 4-phosphate synthase.
